# Aldehyde oxidase (AOX1) (Aldehyde oxidase, AOX1, UniProt Q06278)

Organism: Homo sapiens
EC: 1.2.3.1; 1.17.3.-

## Reactions it takes part in
Deoxyribonucleic acid (DNA) => Aldehyde oxidase (AOX1)
Aldehyde oxidase (AOX1) => Lipid metabolism